JNK cascade ( TNFR1 signaling pathway )

Organism: Homo sapiens
Source: INOH (Pathway Commons 12) MI0015503; GO: JNK cascade (GO:0007254)

Evidence (PubMed): 16537970

Steps in order:

Step 1. Phosphorylation reaction
MKK4/7 -> MKK4/7_p {phosphorylated}
Location: cytosol
Enzyme or catalyst: ASK1, obsolete activation of JNKK activity
Where:
  MKK4/7: any of MAP2K7, MAP2K4
  MKK4/7_p: any of MAP2K7, MAP2K4
  ASK1: any of MAP3K5
Evidence (PubMed): 16537970
Followed by: step 2

Step 2. Phosphorylation reaction
JNK -> JNK_p {phosphorylated}
Location: cytosol
Enzyme or catalyst: MKK4/7_p {phosphorylated}, obsolete activation of JUN kinase activity
Where:
  JNK: any of MAPK8, MAPK9, MAPK10
  JNK_p: any of MAPK8, MAPK9, MAPK10
Evidence (PubMed): 16537970
Followed by: step 3

Step 3. Phosphorylation reaction
Itch -> Itch_p {phosphorylated}
Location: cytosol
Enzyme or catalyst: JNK_p {phosphorylated}
Where:
  Itch: any of ITCH
  Itch_p: any of ITCH
Evidence (PubMed): 16469705, 16537970

Genes (7): ITCH, MAP2K4, MAP2K7, MAP3K5, MAPK10, MAPK8, MAPK9